M67: PSMD14 peptidase
Class: enzyme

Members:
proteasome 26S subunit, non-ATPase 14: PSMD14 (proteasome 26S subunit, non-ATPase 14)